Organism: Homo sapiens
Source: DisGeNet, disease

Members (51):
ABCB1, ABCG2, ALK, B2M, BCL2, CARD11, CAT, CCDC86, CD274, CD79A, CD79B, CDK1, CDK2, CDKN2A, CLTC, CREBBP, EP300, EZH2, FAS, FBXO11, FOXO1, GLI1, GNA13, IKZF1, IRF8, JAK2, KMT2D, MALT1, MYD88, NOM1, NOTCH2, PDPK1, PIK3CA, PIK3CB, PIK3CD, PIK3CG, PRDM1, PRDM11, PRDX3, PRDX4, RANGAP1, RPS6KB1, SEC31A, SGK1, SKP2, SOD2, SOD3, SPEN, STAT6, TRAF5
TXNIP

Category: Diffuse Large B-Cell Lymphoma